Pathway figure: Proposed combinatorial biosynthesis pathway of ASA VI in S
Paper: De novo biosynthesis of Asperosaponin VI in Saccharomyces cerevisiae. Lin Hao, et al. Synth Syst Biotechnol. 2025 Dec;10(4). PMC12423682, F2

Caption: Proposed combinatorial biosynthesis pathway of ASA VI in S. cerevisiae. Module I: UDP-Ara is synthesized by introducing UGDH, UXS, UGE or UXE. Module II: Overexpression of key enzymes in the MVA pathway and introduction of genes for OA synthesis. Module III: synthesis of ASA VI was achieved by introducing CYP and UGT
